# carboxyphosphonopyruvate carboxy-lyase
KEGG reaction R08869

Equation:
Carboxyphosphonopyruvate <=> 3-(Hydrohydroxyphosphoryl)pyruvate + CO2

Compounds:
* CO2 (C00011, CO2)
* 3-(Hydrohydroxyphosphoryl)pyruvate (C06368, C3H5O5P)
* Carboxyphosphonopyruvate (C17946, C4H5O7P)

Substrate-product pairs:
* 3-(Hydrohydroxyphosphoryl)pyruvate / Carboxyphosphonopyruvate (RC02374)

Enzymes:
* carboxyvinyl-carboxyphosphonate phosphorylmutase (EC 2.7.8.23)

Orthologs:
* carboxyvinyl-carboxyphosphonate phosphorylmutase (phpI, K12909)

Comment:
* the second step of two-step reaction (see R05165, R08868+R08869)
* following after R08868
